Organism: Bos taurus
Type: enzyme
General function: Carbohydrate transport and metabolism

Associated metabolites
Zinc

Protein: LOC514433 protein (gene LOC514433, UniProt A5PKL0, BMDBP02476)